MNXR184131: reaction in the MetaNetX namespace

Reaction: testosterone (MNXM1363892) + Reduced flavin (MNXM728242) + O2 (MNXM735438) = Flavin (MNXM729101) + H2O (WATER)
Not balanced or not checked.
Compounds:
- testosterone (MNXM1363892; chebi:17347), C19H28O2, charge 0, SMILES C[C@]12CC[C@H]3[C@@H](CCC4=CC(=O)CC[C@@]43C)[C@@H]1CC[C@@H]2O
- Reduced flavin (MNXM728242; seedM:cpd21035), C12H11N4O2*, charge 0, SMILES [*]N1C2=CC(C)=C(C)C=C2NC2C(=O)NC(=O)N=C21
- O2 (MNXM735438; chebi:15379), O2, charge 0, SMILES O=O
- Flavin (MNXM729101; seedM:cpd11630), C12H9N4O2*, charge 0, SMILES [*]N1C2=CC(C)=C(C)C=C2N=C2C(=O)NC(=O)N=C21
- H2O (WATER; mnx:WATER), H2O, charge 0, SMILES [H]O[H]

The same reaction in each source database:
- ModelSEED rxn41586: O2 + Testosterone + Reduced flavin = H2O + Flavin
